MNXR99161: Fatty acid CoA ligase anteiso C170

Reaction: diphosphate + Anteiso C170 CoA + AMP = Fatty acid (Anteiso-C17:0) + ATP + CoA
Not balanced or not checked.
Compounds:
- diphosphate (MNXM11; chebi:33019), HO7P2, charge -3, SMILES [H]OP(=O)([O-])OP(=O)([O-])[O-]
- Anteiso C170 CoA (MNXM163748; biggM:fa12coa)
- AMP (MNXM728294; chebi:456215), C10H12N5O7P, charge -2, SMILES NC1=NC=NC2=C1N=CN2[C@@H]1O[C@H](COP(=O)([O-])[O-])[C@@H](O)[C@H]1O
- Fatty acid (Anteiso-C17:0) (MNXM163381; biggM:fa12)
- ATP (MNXM3; chebi:30616), C10H12N5O13P3, charge -4, SMILES NC1=NC=NC2=C1N=CN2[C@@H]1O[C@H](COP(=O)([O-])OP(=O)([O-])OP(=O)([O-])[O-])[C@@H](O)[C@H]1O
- CoA (MNXM727276; chebi:57287), C21H32N7O16P3S, charge -4, SMILES CC(C)(COP(=O)([O-])OP(=O)([O-])OC[C@H]1O[C@@H](N2C=NC3=C2N=CN=C3N)[C@H](O)[C@@H]1OP(=O)([O-])[O-])[C@@H](O)C(=O)NCCC(=O)NCCS

The same reaction in each source database:
- BiGG FACOAL170_anteiso (Fatty acid CoA ligase anteiso C170): AMP C10H12N5O7P + Diphosphate + Anteiso C170 CoA C38H64N7O17P3S1 = ATP C10H12N5O13P3 + Coenzyme A + Fatty acid (Anteiso-C17:0)
